# XY101
Type: synthetic organic

Targets:
- RAR-related orphan receptor-γ [RORC] (agonist, inverse agonist, selective; pIC50 7.5; human; PMID 30964293)
- RAR-related orphan receptor-γ [RORC] (agonist, inverse agonist, selective; pKd 6.4; human; PMID 30964293)
- RAR-related orphan receptor-γ [RORC] (agonist, inverse agonist, selective; pKd 6.1; human; PMID 30964293)